Pathway figure: Possible metabolic pathway related to oxidative stress in patients with Hb H disease with iron overload
Paper: Metabolic Pathways Related to Oxidative Stress in Patients With Hemoglobin H Disease and Iron Overload. Shyh‐Shin Chiou, et al. J Clin Lab Anal. 2014 Jul;28(4):261-268. PMC6807426, F3
Automatic matches of the figure's words to Homo sapiens gene names (unchecked): GPX1, GPX2, GPX3, GPX6, GLRX, SOD1, SOD2, SOD3, GPX4, GPX5, GPX7, GPX8

Caption: The possible metabolic pathway related to oxidative stress in patients with Hb H disease with iron overload. Iron overload causes the increase of superoxide () and nitric oxide (NO) in patients with Hb H disease. Increase of leads to compensatory increase of superoxide dismutase (SOD), and causes increase of hydrogen peroxide (H2O2) The increased hydrogen peroxides activate regulatory antioxidant system in the erythrocytes, resulting increased glutathione peroxidase (GPx), glutathione reductase (GRx), decreased reduced glutathione (GSH) and increased oxidized glutathione (GSSG) to reduce the excessive ROS. Furthermore, highly toxic, reactive hydroxyl radicals (OH.−) can be formed due to excessive free radicals (, NO, or H2O2), and leads to lipid peroxidation and generation of malondialdehyde (MDA). In addition, plasma vitamin C may be depleted due to iron overload and formation of excessive radicals (H2O2).
